CYB5R4 (Homo sapiens): relations recorded in Comparative Toxicogenomics Database
Gene-to-gene relations here were derived automatically, often by joining two papers through a shared chemical. They need not mean that one gene acts on the other.

CYB5R4 has its expression controlled by NOG [PMID 27188386].
CYB5R4 is affected by 17beta-estradiol [PMID 18692832]; 2-methylcholine [PMID 21179406]; CGP 52608 [PMID 28238834]; N(alpha)-methyl-L-tryptophan [PMID 31054353]; aflatoxin B1 [PMID 27153756]; all-trans-retinoic acid [PMID 33167477]; aristolochic acid A [PMID 33212167]; benzo[a]pyrene [PMID 27901495]; calcitriol [PMID 16002434]; carbamazepine [PMID 25979313]; cisplatin [PMID 27392435]; copper(II) sulfate [PMID 19549813]; crocidolite asbestos [PMID 17331233]; cyclosporin A [PMID 25562108]; dicrotophos [PMID 28302478]; dorsomorphin [PMID 27188386]; doxorubicin [PMID 29803840]; ivermectin [PMID 32959892]; nickel atom [PMID 25583101]; silicon dioxide [PMID 34973136]; sodium dodecyl sulfate [PMID 31734321]; succimer [PMID 26378955]; thimerosal [PMID 27188386]; valproic acid [PMID 23179753, 25979313, 26272509, 27188386, 29154799]; vorinostat [PMID 27188386].
CYB5R4 is in a complex with RORA.